lanosterol biosynthesis

Source: MetaCyc pathway diagram

Processes:
1. (3S)-2,3-epoxy-2,3-dihydrosqualene => lanosterol
   catalysed by: Osc; lanosterol synthase [endoplasmic reticulum] (inhibited by Ro 48-8701 [endoplasmic reticulum]); 2,3-oxidosqualene-lanosterol cyclase [mitochondrial membrane part]

Identifier: PWY-6132
